Organism: Pseudomonas aeruginosa (strain ATCC 15692 / DSM 22644 / CIP 104116 / JCM 14847 / LMG 12228 / 1C / PRS 101 / PAO1)

Member: Cysteine desulfurase IscS, gene iscS (PA3814), UniProt Q9HXI8, EC 2.8.1.7
  (sulfur carrier)-H + L-cysteine = (sulfur carrier)-SH + L-alanine [RHEA:43892]
  Cofactors: pyridoxal 5'-phosphate
  Location: Cytoplasm
  Function: Master enzyme that delivers sulfur to a number of partners involved in Fe-S cluster assembly, tRNA modification or cofactor biosynthesis. Catalyzes the removal of elemental sulfur atoms from cysteine to produce alanine. Functions as a sulfur delivery protein for Fe-S cluster synthesis onto IscU, an Fe-S scaffold assembly protein, as well as other S acceptor proteins.
  Evidence for the pathway: by sequence model

Pathway: iron-sulfur cluster biosynthesis (cofactor biosynthesis) in Pseudomonas aeruginosa (strain ATCC 15692 / DSM 22644 / CIP 104116 / JCM 14847 / LMG 12228 / 1C / PRS 101 / PAO1).
